Organism: Anoxybacillus flavithermus WK1
Source: RegPrecise 3
Regulator type: RNA regulatory element
Size: 1 genes in 1 operons
Method: comparative genomics reconstruction; positions are relative to the first gene's start codon

Regulated operons:
Operon ileS
  Element: GCAAAAAACGATGAA... at -262 (score 133.4)
  ileS (Aflv_1812): Isoleucyl-tRNA synthetase (EC 6.1.1.5)

Regulon: T-box(Ile) regulon
Biological process: Amino acid metabolism
Effector: Ile-tRNA
Regulator family: RF00230
Regulog: T-box(Ile) - Bacillales
